Curated chemical-gene interactions, Comparative Toxicogenomics Database
Organism: Mus musculus

Interactions in context:
- [the compound co-treated with 3-(5-(4-(cyclopentyloxy)-2-hydroxybenzoyl)-2-((3-hydroxy-1,2-benzisoxazol-6-yl)methoxy)phenyl)propionic acid] inhibits the reaction [1-Naphthylisothiocyanate results in increased expression of BCL2 mRNA] (PMID 36460194)
- the compound inhibits the reaction [1-Naphthylisothiocyanate results in increased expression of BCL2 mRNA] (PMID 36460194)
- [3-(5-(4-(cyclopentyloxy)-2-hydroxybenzoyl)-2-((3-hydroxy-1,2-benzisoxazol-6-yl)methoxy)phenyl)propionic acid co-treated with the compound] inhibits the reaction [1-Naphthylisothiocyanate results in increased expression of CCL2 mRNA] (PMID 36460194)
- the compound inhibits the reaction [1-Naphthylisothiocyanate results in increased expression of CCL2 mRNA] (PMID 36460194)
- [3-(5-(4-(cyclopentyloxy)-2-hydroxybenzoyl)-2-((3-hydroxy-1,2-benzisoxazol-6-yl)methoxy)phenyl)propionic acid co-treated with the compound] inhibits the reaction [1-Naphthylisothiocyanate results in increased expression of CXCL1 mRNA] (PMID 36460194)
- the compound inhibits the reaction [1-Naphthylisothiocyanate results in increased expression of CXCL1 mRNA] (PMID 36460194)
- [3-(5-(4-(cyclopentyloxy)-2-hydroxybenzoyl)-2-((3-hydroxy-1,2-benzisoxazol-6-yl)methoxy)phenyl)propionic acid co-treated with the compound] inhibits the reaction [1-Naphthylisothiocyanate results in increased expression of CXCL10 mRNA] (PMID 36460194)
- the compound inhibits the reaction [1-Naphthylisothiocyanate results in increased expression of CXCL10 mRNA] (PMID 36460194)
- [3-(5-(4-(cyclopentyloxy)-2-hydroxybenzoyl)-2-((3-hydroxy-1,2-benzisoxazol-6-yl)methoxy)phenyl)propionic acid co-treated with the compound] inhibits the reaction [1-Naphthylisothiocyanate results in increased expression of CXCL2 mRNA] (PMID 36460194)
- the compound inhibits the reaction [1-Naphthylisothiocyanate results in increased expression of CXCL2 mRNA] (PMID 36460194)
- [3-(5-(4-(cyclopentyloxy)-2-hydroxybenzoyl)-2-((3-hydroxy-1,2-benzisoxazol-6-yl)methoxy)phenyl)propionic acid co-treated with the compound] inhibits the reaction [1-Naphthylisothiocyanate results in increased expression of FAS mRNA] (PMID 36460194)
- the compound inhibits the reaction [1-Naphthylisothiocyanate results in increased expression of FAS mRNA] (PMID 36460194)
- [3-(5-(4-(cyclopentyloxy)-2-hydroxybenzoyl)-2-((3-hydroxy-1,2-benzisoxazol-6-yl)methoxy)phenyl)propionic acid co-treated with the compound] inhibits the reaction [1-Naphthylisothiocyanate results in increased activity of GPT protein] (PMID 36460194)
- the compound inhibits the reaction [1-Naphthylisothiocyanate results in increased activity of GPT protein] (PMID 36460194)
- [the compound co-treated with 3-(5-(4-(cyclopentyloxy)-2-hydroxybenzoyl)-2-((3-hydroxy-1,2-benzisoxazol-6-yl)methoxy)phenyl)propionic acid] inhibits the reaction [1-Naphthylisothiocyanate results in increased expression of and results in increased phosphorylation of JUN protein] (PMID 36460194)
- the compound inhibits the reaction [1-Naphthylisothiocyanate results in increased expression of and results in increased phosphorylation of JUN protein] (PMID 36460194)
- [3-(5-(4-(cyclopentyloxy)-2-hydroxybenzoyl)-2-((3-hydroxy-1,2-benzisoxazol-6-yl)methoxy)phenyl)propionic acid co-treated with the compound] inhibits the reaction [1-Naphthylisothiocyanate results in increased phosphorylation of MAPK8 protein] (PMID 36460194)
- the compound inhibits the reaction [1-Naphthylisothiocyanate results in increased phosphorylation of MAPK8 protein] (PMID 36460194)
- the compound inhibits the reaction [1-Naphthylisothiocyanate results in increased expression of MPO protein] (PMID 36460194)
- the compound inhibits the reaction [1-Naphthylisothiocyanate results in increased expression of SOCS3 mRNA] (PMID 36460194)
- the compound inhibits the reaction [1-Naphthylisothiocyanate results in increased phosphorylation of STAT3 protein] (PMID 36460194)

Effects on cell and tissue processes:
- [3-(5-(4-(cyclopentyloxy)-2-hydroxybenzoyl)-2-((3-hydroxy-1,2-benzisoxazol-6-yl)methoxy)phenyl)propionic acid co-treated with the compound] inhibits the reaction [1-Naphthylisothiocyanate results in increased alkaline phosphatase activity], in Serum (PMID 36460194)
- the compound inhibits the reaction [1-Naphthylisothiocyanate results in increased alkaline phosphatase activity], in Serum (PMID 36460194)
- [3-(5-(4-(cyclopentyloxy)-2-hydroxybenzoyl)-2-((3-hydroxy-1,2-benzisoxazol-6-yl)methoxy)phenyl)propionic acid co-treated with the compound] inhibits the reaction [1-Naphthylisothiocyanate results in increased L-aspartate:2-oxoglutarate aminotransferase activity], in Serum (PMID 36460194)
- the compound inhibits the reaction [1-Naphthylisothiocyanate results in increased L-aspartate:2-oxoglutarate aminotransferase activity], in Serum (PMID 36460194)
- the compound inhibits the reaction [1-Naphthylisothiocyanate results in increased neutrophil migration], in Liver (PMID 36460194)

Compound: C188-9 compound (MeSH C000625861)
